Ditiocarb
Homo sapiens, Comparative Toxicogenomics Database, MeSH D004050

Ditiocarb results in decreased activity of protein:
- CYP2A6, CYP2C19 (PMID 8819299)
- CYP2E1 (PMID 15306208)
- HSD11B2 (PMID 22796344)
- SOD1 (PMID 16681429)

Ditiocarb results in increased expression of protein:
- HBG2 (PMID 19616568)
- TP53 (PMID 11964141)

Ditiocarb results in decreased expression of mRNA:
- CAT (PMID 8279580)

Ditiocarb results in decreased activity of protein mutant form:
- SOD1 (PMID 16681429)

Ditiocarb results in increased expression of mRNA:
- SOD1 (PMID 8279580)

Interactions in context:
- Ditiocarb inhibits the reaction [YY1 protein inhibits the reaction [jujuboside A inhibits the reaction [Fatty Acids, Nonesterified promotes the reaction [Glucose results in decreased expression of ACOX1 protein]]]] (PMID 39059604)
- ALDH3A1 protein results in increased chemical synthesis of Ditiocarb (PMID 18591790)
- [[Ditiocarb binds to Copper] which affects the localization of CYCS protein] promotes the reaction [[[CYCS protein binds to APAF1 protein binds to CASP9 protein] which results in increased metabolism of and results in increased activity of CASP9 protein] which results in increased activity of CASP3 protein] (PMID 22951949)
- Ditiocarb inhibits the reaction [[Lipopolysaccharides co-treated with IFNG protein] results in increased expression of APP mRNA] (PMID 28242320)
- Ditiocarb inhibits the reaction [[Lipopolysaccharides co-treated with IFNG protein] results in increased expression of APP protein] (PMID 28242320)
- Ditiocarb inhibits the reaction [[Lipopolysaccharides co-treated with IFNG protein] results in increased expression of BACE1 mRNA] (PMID 28242320)
- [Ditiocarb binds to Copper] which results in increased activity of CASP8 protein (PMID 22951949)
- Ditiocarb inhibits the reaction [Pyruvaldehyde promotes the reaction [CP protein binds to CP protein]] (PMID 16756764)
- Ditiocarb inhibits the reaction [YY1 protein inhibits the reaction [jujuboside A inhibits the reaction [Fatty Acids, Nonesterified promotes the reaction [Glucose results in decreased expression of CPT1A protein]]]] (PMID 39059604)
- [Ditiocarb binds to Copper] which affects the localization of CYCS protein (PMID 22951949)
- Ditiocarb inhibits the reaction [Tetrachlorodibenzodioxin results in increased activity of CYP1A2 protein] (PMID 18493746)
- Ditiocarb inhibits the reaction [CYP2E1 protein results in increased glutathionylation of Lamotrigine] (PMID 19961160)
- Ditiocarb inhibits the reaction [CYP2E1 protein results in increased metabolism of 2-xylene] (PMID 8558417)
- Ditiocarb inhibits the reaction [CYP2E1 protein results in increased metabolism of 3-xylene] (PMID 8558417)
- Ditiocarb inhibits the reaction [CYP2E1 protein results in increased metabolism of 4-xylene] (PMID 8558417)
- Ditiocarb inhibits the reaction [CYP2E1 protein results in increased metabolism of Theobromine] (PMID 10215755)
- Ditiocarb inhibits the reaction [CYP2E1 protein results in increased metabolism of Toluene] (PMID 8558417)
- Ditiocarb inhibits the reaction [CYP2E1 protein results in increased susceptibility to [ferric nitrilotriacetate co-treated with Arachidonic Acid]] (PMID 12086689)
- Ditiocarb inhibits the reaction [YY1 protein inhibits the reaction [jujuboside A inhibits the reaction [Fatty Acids, Nonesterified promotes the reaction [Glucose results in increased expression of GPT protein]]]] (PMID 39059604)
- Ditiocarb promotes the reaction [Primaquine results in increased expression of HBG2 protein] (PMID 19616568)
- [[Paraquat co-treated with Ditiocarb] results in decreased activity of SOD1 protein] which results in increased expression of ICAM1 protein (PMID 10644010)
- Ditiocarb inhibits the reaction [[Lipopolysaccharides co-treated with IFNG protein] results in increased expression of NOS2 mRNA] (PMID 28242320)
- Ditiocarb inhibits the reaction [[Lipopolysaccharides co-treated with IFNG protein] results in increased expression of PSEN1 mRNA] (PMID 28242320)
- Ditiocarb inhibits the reaction [[Lipopolysaccharides co-treated with IFNG protein] results in increased expression of PSEN2 mRNA] (PMID 28242320)
- Ditiocarb inhibits the reaction [[Lipopolysaccharides co-treated with IFNG protein] results in increased secretion of Nitric Oxide] (PMID 28242320)
- Ditiocarb inhibits the reaction [YY1 protein inhibits the reaction [jujuboside A inhibits the reaction [[Fatty Acids, Nonesterified co-treated with Glucose] results in increased expression of IL1B protein]]] (PMID 39059604)
- Ditiocarb inhibits the reaction [YY1 protein inhibits the reaction [jujuboside A inhibits the reaction [[Fatty Acids, Nonesterified co-treated with Glucose] results in increased expression of IL6 protein]]] (PMID 39059604)
- Ditiocarb inhibits the reaction [YY1 protein inhibits the reaction [jujuboside A inhibits the reaction [[Glucose co-treated with Fatty Acids, Nonesterified] results in decreased expression of PPARA protein]]] (PMID 39059604)
- Ditiocarb inhibits the reaction [cobaltous chloride results in increased expression of and results in increased activity of TP53 protein] (PMID 10951577)
- Ditiocarb inhibits the reaction [Oxygen deficiency results in increased expression of TP53 protein] (PMID 10951577)
- Ditiocarb results in decreased activity of and results in decreased ubiquitination of UBA1 protein (PMID 25714994)

Effects on cell and tissue processes:
- Ditiocarb promotes the reaction [9,10-phenanthrenequinone results in increased apoptotic process], in Lung, Epithelial Cells, Cell Line, Tumor (PMID 15629867)
- Ditiocarb results in increased cell death, in K562 Cells (PMID 27099147)
- Ditiocarb results in increased cell death, in Blood, Cell Line, Tumor (PMID 27099147)
- Ditiocarb results in decreased cell growth, in Skin, Cell Line, Tumor (PMID 24439385)
- Ditiocarb inhibits the reaction [eckol inhibits the reaction [Hydrogen Peroxide results in decreased cell population proliferation]], in HeLa Cells (PMID 24700636)
- Ditiocarb inhibits the reaction [YY1 protein inhibits the reaction [jujuboside A inhibits the reaction [[[Fatty Acids, Nonesterified co-treated with Glucose] affects cholesterol metabolic process] which results in increased abundance of Cholesterol]]], in Hep G2 Cells (PMID 39059604)
- Ditiocarb inhibits the reaction [YY1 protein inhibits the reaction [jujuboside A inhibits the reaction [[[Glucose co-treated with Fatty Acids, Nonesterified] affects glutathione metabolic process] which results in decreased abundance of Glutathione]]], in Hep G2 Cells (PMID 39059604)
- Ditiocarb inhibits the reaction [YY1 protein inhibits the reaction [jujuboside A inhibits the reaction [Glucose promotes the reaction [Fatty Acids, Nonesterified results in increased lipid droplet formation]]]], in Hep G2 Cells (PMID 39059604)
- Ditiocarb inhibits the reaction [YY1 protein inhibits the reaction [jujuboside A inhibits the reaction [[[Glucose co-treated with Fatty Acids, Nonesterified] results in increased lipid oxidation] which results in increased abundance of Malondialdehyde]]], in Hep G2 Cells (PMID 39059604)
- Ditiocarb inhibits the reaction [YY1 protein inhibits the reaction [jujuboside A inhibits the reaction [Fatty Acids, Nonesterified promotes the reaction [Glucose results in decreased superoxide dismutase activity]]]], in Hep G2 Cells (PMID 39059604)
- Ditiocarb inhibits the reaction [YY1 protein inhibits the reaction [jujuboside A inhibits the reaction [[[Fatty Acids, Nonesterified co-treated with Glucose] affects triglyceride metabolic process] which results in increased abundance of Triglycerides]]], in Hep G2 Cells (PMID 39059604)
- Ditiocarb affects xenobiotic metabolic process, in Microsomes, Liver (PMID 34875353)
- [Ditiocarb affects xenobiotic metabolic process] which affects the metabolism of Emodin, in Microsomes, Liver (PMID 34875353)
